Possible Homo sapiens genes, matched automatically to the figure's text: LOX, MT-CO2, MPO, MEN1
Possible Mus musculus genes, matched automatically to the figure's text: Lox, oh, mt-Co2, Mpo, Men1

Caption: Right upper panel (grey): Cleavage of vinyl ether bond of pGLP by oxidants (eg, hypochlorous acid (HClO) generated by myeloperoxidase (MPO) or peroxynitrite (ONOO-) result in the production of unusual lyso-GPLs with the retained sn-2 PUFA oxidizable residues. These types of lyso-GPLs can be readily be used as substrates of cyclooxygenases (COX) and lipoxygenases (LOX) to yield respective hydroperoxy-lyso-GPLs and their secondary oxygenated derivatives (including PGE2-lyso-GPLs) with multiple signaling functions.Middle panel (blue) : Canonical PLA2 catalyzed release of free PUFA from the sn-2 position of GPLs and subsequent oxygenation of liberated free PUFA by COX, LOX and isoforms of cytochrome P450 (CYP450). Among these oxygenated molecules formed are prostaglandins, prostacyclins, leukotrienes, lipoxins, hepoxilins, protectins, resolvins, maresins.Left panel (green) : LOX-catalyzed oxidation of GPL yields hydroperoxy-, hydroxy-, keto-, epoxy- and oxidatively- truncated GPL species with signaling functions. Hydrolysis of these peroxidized GPL by Ca2+-independent PLA2 (iPLA2) represents a non-canonical pathway leading to the formation of free oxygenated PUFA acting as lipid mediators.Right lower panel (white): non-enzymatic lipid peroxidation
Paper: Myeloid-cell derived oxidized lipids and regulation of the tumor microenvironment. Kristin C. Hicks, et al. Cancer Res. ;82(2):187-194. PMC8770601, F1
Pathway figure: Major metabolic pathways leading to the formation of signaling molecules from PUFA-GPL and pGPL
